# Integrin

Organism: Homo sapiens

## Subunits
Integrin alpha-IIb (ITGA2B, UniProt P08514). Integrin alpha-IIb/beta-3 is a receptor for fibronectin, fibrinogen, plasminogen, prothrombin, thrombospondin and vitronectin. It recognizes the sequence R-G-D in a wide array of ligands. It recognizes the sequence H-H-L-G-G-G-A-K-Q-A-G-D-V in fibrinogen gamma chain. Following activation integrin alpha- IIb/beta-3 brings about platelet/platelet interaction through binding of soluble fibrinogen. This step leads to rapid platelet aggregation which physically plugs ruptured endothelial cell surface
Integrin beta-3 (ITGB3, UniProt P05106)

## Regulation
Laminin activates (+) Integrin
Integrin activates (+) Utrophin
Integrin activates (+) Focal adhesion kinase 1